Organism: Escherichia coli K-12

Components:
rpoD (RNA polymerase sigma factor RpoD, UniProt P00579)
rsd (Regulator of sigma D, UniProt P0AFX4)

PDB structures: 2p7v
Evidence: physical interaction evidence used in manual assertion (ECO:0000353); intact:EBI-6402945

Complex: rpod-rsd sigma-antisigma complex
Complex Portal accession: CPX-4901
Also called: Sigma70 factor negative regulation complex

Regulates RpoD-mediated transcription activation by preventing the interaction between the primary sigma factor RpoD with DNA-directed RNA polymerase (RNAP) and with promoter DNA.The complex forms only during the stationary phase possibly due to rsd preferentially binding the non-phosphorylated form of the phosphoenolpyruvate-dependent phosphotransferase system control protein ptsH/HPr (P0AA04), which is the dominant form of HPr when cells are growing exponentially. Sequestration of rpoD into this complex biases the competition between rpoD and alternative Sigma factors for the available core RNAP.

Properties: rsd binds to rpoD domain 4, a structural domain that binds rpoB flap-tip, and recognizes the −35 promoter element of target genes.

Gene Ontology: sigma factor antagonist complex (GO:1903865); negative regulation of transcription, DNA-templated (GO:0045892)